A compound

## Properties
- Formula: C9H17NO6S
- Exact mass: 267.0777
- Mol weight: 267.30

## Reactions
- S-Adenosyl-L-homocysteine + H2O <=> this compound + Adenine (R00194, EC 3.2.2.9)
- this compound <=> (S)-4,5-Dihydroxypentane-2,3-dione + L-Homocysteine (R01291, EC 4.4.1.21)

## Pathways
- Cysteine and methionine metabolism (map00270)
- Metabolic pathways (map01100)
- Biosynthesis of amino acids (map01230)

## Modules
- Cysteine biosynthesis, methionine => cysteine (M00609)

The compound described above: S-Ribosyl-L-homocysteine
KEGG compound C03539
Also called: S-D-Ribosyl-L-homocysteine; Ribose-5-S-homocysteine; S-Ribosylhomocysteine; S-(5-Deoxy-D-ribos-5-yl)-L-homocysteine

## Cross-references
- PubChem: 6343
- PDB-CCD: 2WP[PDBj] RHC[PDBj]
- J-GLOBAL: J1.589.202A
